Pathway figure: Thiol redox homeostasis in microglia
Paper: Microglia antioxidant systems and redox signalling. F Vilhardt, et al. Br J Pharmacol. 2017 Jun;174(12):1719-1732. PMC5446583, Figure 1
Candidate Homo sapiens genes, from OCR of the figure and alias matching: GPX6, GPX1, GPX8, GPX5, GPX3, GPX2, GPX7, GPX4

Caption: Thiol redox homeostasis in microglia. Cysteine for GSH is imported as cystine via the plasma membrane xCT exchanger. GSH is oxidized to GSSG during GSH peroxidase (GPx)‐catalysed reduction of H2O2 in cytosolic and mitochondrial compartments. GSSG is substrate for GSH reductase (GR) that replenishes the GSH pool. Thioredoxin reductase (TrxR) reduces sulphenic acid derivatives of free thiol groups in proteins by coupling to oxidation of thioredoxin (Trx‐(SH)2). Alternatively, oxidized protein thiols may be S‐glutathionylated by GSH, followed by reduction by glutaredoxin reductase (GrxR). The pentose phosphate pathway (PPP) supplies NADPH for reduction of GSSG and oxidized thioredoxin (Trx‐SS). Grx‐(SH)2, reduced glutaredoxin; Grx‐SSG‐SH, oxidized glutaredoxin.
